Dactinomycin
Xenopus laevis, Comparative Toxicogenomics Database, MeSH D003609

Interactions in context:
- Dactinomycin inhibits the reaction [Progesterone results in increased expression of PTGS2 mRNA] (PMID 18555068)
